Organism: Mycobacterium bovis (strain BCG / Pasteur 1173P2)

Sub-pathway: L-tryptophan from chorismate
Step 2 of 5: Anthranilate phosphoribosyltransferase, gene trpD (BCG_2208c), UniProt A1KKN4, EC 2.4.2.18
  N-(5-phospho-beta-D-ribosyl)anthranilate + diphosphate = 5-phospho-alpha-D-ribose 1-diphosphate + anthranilate [RHEA:11768]
  Cofactors: Mg(2+)
  Evidence for the pathway: by sequence model
Step 3 of 5: Phosphoribosyl isomerase A, gene priA (BCG_1641), UniProt A1KJ19, EC 5.3.1.16, 5.3.1.24
  1-(5-phospho-beta-D-ribosyl)-5-[(5-phospho-beta-D-ribosylamino)methylideneamino]imidazole-4-carboxamide = 5-[(5-phospho-1-deoxy-D-ribulos-1-ylimino)methylamino]-1-(5-phospho-beta-D-ribosyl)imidazole-4-carboxamide [RHEA:15469]
  N-(5-phospho-beta-D-ribosyl)anthranilate = 1-(2-carboxyphenylamino)-1-deoxy-D-ribulose 5-phosphate [RHEA:21540]
  Location: Cytoplasm
  Function: Involved in both the histidine and tryptophan biosynthetic pathways.
  Evidence for the pathway: by sequence model
Step 4 of 5: Indole-3-glycerol phosphate synthase, gene trpC (BCG_1649), UniProt A1KJ27, EC 4.1.1.48
  1-(2-carboxyphenylamino)-1-deoxy-D-ribulose 5-phosphate + H(+) = (1S,2R)-1-C-(indol-3-yl)glycerol 3-phosphate + CO2 + H2O [RHEA:23476]
  Evidence for the pathway: by sequence model
Step 5 of 5: Tryptophan synthase alpha chain, gene trpA (BCG_1651), UniProt A1KJ29, EC 4.2.1.20
  (1S,2R)-1-C-(indol-3-yl)glycerol 3-phosphate + L-serine = D-glyceraldehyde 3-phosphate + L-tryptophan + H2O [RHEA:10532]
  Evidence for the pathway: by sequence model

Pathway: L-tryptophan biosynthesis (amino-acid biosynthesis) in Mycobacterium bovis (strain BCG / Pasteur 1173P2).
